MNXR108310: phthalate,NADH:oxygen oxidoreductase (4,5-hydroxylating)

Reaction: NADH + phthalate + H(+) + O2 = cis-4,5-dihydroxycyclohexa-2,6-diene-1,2-dicarboxylate + NAD(+)
Mass and charge balanced.
Compounds:
- NADH (MNXM10; chebi:57945), C21H27N7O14P2, charge -2, SMILES NC(=O)C1=CN([C@@H]2O[C@H](COP(=O)([O-])OP(=O)([O-])OC[C@H]3O[C@@H](N4C=NC5=C4N=CN=C5N)[C@H](O)[C@@H]3O)[C@@H](O)[C@H]2O)C=CC1
- phthalate (MNXM1245; chebi:17563), C8H4O4, charge -2, SMILES O=C([O-])C1=CC=CC=C1C(=O)[O-]
- H(+) (MNXM1; mnx:PROTON), H, charge 1, SMILES [H+]
- O2 (MNXM735438; chebi:15379), O2, charge 0, SMILES O=O
- cis-4,5-dihydroxycyclohexa-2,6-diene-1,2-dicarboxylate (MNXM1917; chebi:58237), C8H6O6, charge -2, SMILES O=C([O-])C1=C[C@@H](O)[C@@H](O)C=C1C(=O)[O-]
- NAD(+) (MNXM8; chebi:57540), C21H26N7O14P2, charge -1, SMILES NC(=O)C1=CC=C[N+]([C@@H]2O[C@H](COP(=O)([O-])OP(=O)([O-])OC[C@H]3O[C@@H](N4C=NC5=C4N=CN=C5N)[C@H](O)[C@@H]3O)[C@@H](O)[C@H]2O)=C1
EC numbers: 1.14.12.7 (phthalate 4,5-dioxygenase)

The same reaction in each source database:
- KEGG R03630 (phthalate,NADH:oxygen oxidoreductase (4,5-hydroxylating)): Phthalate + Oxygen + NADH + H+ <=> cis-4,5-Dihydroxycyclohexa-1(6),2-diene-1,2-dicarboxylate + NAD+
- MetaCyc PHTHALATE-45-DIOXYGENASE-RXN: phthalate + dioxygen + NADH + H+ => phthalate 4,5-cis-dihydrodiol + NAD+
- Rhea 17489: phthalate + NADH + O2 + H(+) = cis-4,5-dihydroxycyclohexa-2,6-diene-1,2-dicarboxylate + NAD(+)
- ModelSEED rxn02593 (Phthalate,NADH:oxygen oxidoreductase (4,5-hydroxylating); PDO; R03630; phthalate 4,5-dioxygenase; phthalate dioxygenase; phthalate,NADH:oxygen oxidoreductase (4,5-hydroxylating)): NADH + O2 + H+ + Phthalate = NAD + Phthalate-4,5-cis-dihydrodiol
